Complement activation
Homo sapiens pathway, WikiPathways WP545
Classified as: classical complement pathway

The complement system is a biochemical cascade that helps, or complements, the ability of antibodies to clear pathogens from an organism. It is part of the immune system called the innate immune system that is not adaptable and does not change over the course of an individual's lifetime. However, it can be recruited and brought into action by the adaptive immune system. The classical pathway of activation of the complement system is a group of blood proteins that mediate the specific antibody response. [source: Wikipedia]

The classical pathway begins with circulating C1Q binding to an antigen on the surface of a pathogen, which goes on to active and recruit 2 copies of each C1R and C1S, forming a C1 complex. The activated C1 complex cleaves C2 and C4. Activated cleavage products C2A and C4B combine to form  C3 convertase, which cleaves C3. The cleavage product C3B joins the complex to form C5 convertase, which cleaves C5. The cleavage product C5B joins C6, C7, C8 and multiple copies of C9 to form the membrane attack complex, which forms a channel for water to flood into the target cell, leading to osmotic lysis. The decay accelerating factor (DAF) inhibits C3 convertase.

The lectin pathway involves mannose-binding lectin (MBL) binding the surface of the pathogen instead of C1Q. MBL-associated serine proteases MASP1 and MASP1 can cleave C2 and C4 in place of the C1 complex, leading to the formation of C3 convertase and the subsequent cascade.

The alternative pathway relies on the spontaneous hydrolysis of C3 and the cleavage of factor B (CFB) by factor D (CFD), which form an alternative C3 convertase stabilized by factor P (CFP). Additional copies of the cleavage product C3B are recruited to the complex, resulting in an alternative C5 convertase, which cleaves C5 and contributes C5B to the formation of the membrane attack complex.

Proteins on this pathway have targeted assays available via the CPTAC Assay Portal

Steps of the pathway (the order is not curated; it follows the arrows of the diagram):
1. (MASP2, MASP1) -> C2
2. (MASP2, MASP1) -> C4B:C4A complex
3. C2 binds C2A:C4B complex
4. C2A:C4B complex -> C3 (inhibited by DAF (CD55))
5. C2A:C4B complex binds C3B:C2A:C4B complex
6. C3 binds C3B:C2A:C4B complex
7. C3B:C2A:C4B complex -> C5
8. C5 binds C8A:C9:C8B:C6:C7:C5B:C8G complex
9. C1QB:C1QA:C1QG (C1QC) complex binds C1QB:C1QG (C1QC):C1QA:C1R:C1S complex (with C1S, C1R)
10. C1QB:C1QG (C1QC):C1QA:C1R:C1S complex -> C2
11. C1QB:C1QG (C1QC):C1QA:C1R:C1S complex -> C4B:C4A complex
12. C4B binds C2A:C4B complex
13. H₂O -> H₂O (dashed line)
14. Hydrolysis -> C3
15. C3 binds C3B:CFBb:CFP complex
16. C3B:CFBb:CFP complex -> C3
17. C3 binds 2xC3B:CFBb:CFP complex
18. 2xC3B:CFBb:CFP complex -> C5
19. CFD -> CFB
20. CFB binds C3B:CFBb:CFP complex

Gene products (22): C1S, C1QB, C1R, C1QA, C1QC, C8A, MASP2, C2, C3, C9, C8B, C6, C4B, CD55, C4A, C7, C5, C8G, MASP1, CFB, CFD, CFP

Small molecules: H₂O

Diagram labels: Lectin pathway; Classical pathway; Antigen / antibody complex; C3 convertase; C5 convertase; C1 complex; Aggregated IgG, IgM-antigen complex, polyanions, RNA, DNA lipopolysaccharides; Osmotic lysis; Pathogenic bacterial cell; Membrane attack complex; Alternative pathway
Notes on components:
- C1QA: update: C1QA HUMAN
- C1QG (C1QC): update C1QC HUMAN
References:
- Brook E et al. (2005) Opportunities for new therapies based on the natural regulators of complement activation. Ann N Y Acad Sci. PMID 16387686